Organism: Escherichia coli K-12 MG1655
EC: 3.1.4.52
General function: cyclic-guanylate-specific phosphodiesterase activity
Specific function: May function as a c-di-GMP phosphodiesterase. Cyclic-di-GMP is a second messenger which controls cell surface-associated traits in bacteria (By similarity).

Reactions:
3',5'-Cyclic diGMP + Water + Cyclic di-3',5'-guanylate <=> Linear dimeric GMP

Gene Ontology:
Function: cyclic-guanylate-specific phosphodiesterase activity; integral component of membrane; plasma membrane

Protein: Putative cyclic-di-GMP phosphodiesterase YlaB (ylaB, b0457, UniProt P77473)